methotrexate
Type: chemical
Organism: Homo sapiens
Identifier: CHEBI:44185

Targets:
1. methotrexate (chemical) down-regulates the activity of DHFR by chemical inhibition. PMID 23581023